Organism: Homo sapiens
Category: Metabolite Pathway / Drug Action

Summary
Brompheniramine is an H1-antihistamine. H1-antihistamines interfere with the agonist action of histamine at the H1 receptor and are administered to attenuate inflammatory process in order to treat conditions such as allergic rhinitis, allergic conjunctivitis, and urticaria. H1-antihistamines act on H1 receptors in T-cells to inhibit the immune response, in blood vessels to constrict dilated blood vessels, and in smooth muscles of lungs and intestines to relax those muscles. Allergies causes blood vessel dilation which causes swelling (edema) and fluid leakage. Brompheniramine inhibits the H1 histamine receptor on blood vessel endothelial cells. This normally activates the Gq signalling cascade which activates phospholipase C which catalyzes the production of Inositol 1,4,5-trisphosphate (IP3) and Diacylglycerol (DAG). Because of the inhibition, IP3 doesn't activate the release of calcium from the sarcoplasmic reticulum, and DAG doesn't activate the release of calcium into the cytosol of the endothelial cell. This causes a low concentration of calcium in the cytosol, and it, therefore, cannot bind to calmodulin. Calcium bound calmodulin is required for the activation of the calmodulin-binding domain of nitric oxide synthase. The inhibition of nitric oxide synthesis prevents the activation of myosin light chain phosphatase. This causes an accumulation of myosin light chain-phosphate which causes the muscle to contract and the blood vessel to constrict, decreasing the swelling and fluid leakage from the blood vessels caused by allergens.

Proteins
Protein kinase C alpha type (PRKCA, P17252); Histamine H1 receptor (HRH1, P35367); Nitric oxide synthase, endothelial (NOS3, P29474); Voltage-dependent P/Q-type calcium channel subunit alpha-1A (CACNA1A, O00555); Voltage-dependent L-type calcium channel subunit beta-1 (CACNB1, Q02641); Voltage-dependent calcium channel subunit alpha-2/delta-2 (CACNA2D2, Q9NY47); Inositol 1,4,5-trisphosphate receptor type 1 (ITPR1, Q14643); Myosin light chain 3 (MYL3, P08590); Calmodulin-1 (CALM1, P0DP23); Myosin light chain kinase, smooth muscle (MYLK, Q15746); Phospholipase; Calmodulin

Genes in the diagram
GNAQ, PLCB1, PPP1CB

Compounds and other labels in the diagram
Activation; Brompheniramine; Calcium; Citrulline; diacylglycerol; FAD; Flavin Mononucleotide; Histamine; Hydrogen Ion; Inhibition; Inositol 1,4,5-trisphosphate; L-Arginine; Magnesium; Manganese; NADP; NADPH; Nitric oxide; Oxygen; Phosphatidylinositol 4,5-bisphosphate; Protein; Tetrahydrobiopterin; Water

References
PMID 22035879, PMID 7913608, PMID 2174351, PMID 11752352, PMID 2890562, PMID 6701456, PMID 6387510, PMID 4074605, PMID 6449094, PMID 29126136, PMID 6385987, PMID 7925473, PMID 12508121, PMID 3417683, PMID 3357795, PMID 2789520, PMID 11118617

Pathway: Brompheniramine H1-Antihistamine Blood Vessel Constriction Action Pathway (SMP0174990, PW176677)